MNXR191983: D-Mannose 6-phosphate exchange

Reaction: alpha-D-mannose 6-phosphate [side 1] = alpha-D-mannose 6-phosphate [side 2]
Mass and charge balanced. Transport between compartments.
Compounds:
- alpha-D-mannose 6-phosphate (MNXM1364108; chebi:60332), C6H11O9P, charge -2, SMILES O=P([O-])([O-])OC[C@H]1O[C@H](O)[C@@H](O)[C@@H](O)[C@@H]1O

The same reaction in each source database:
- BiGG EX_man6p_e (D-Mannose 6-phosphate exchange): D-Mannose 6-phosphate [model boundary] = D-Mannose 6-phosphate [extracellular]
- BiGG MAN6Ptex (Mannose 6-phosphate transport via diffusion (extracellular to periplasm)): D-Mannose 6-phosphate [periplasm] = D-Mannose 6-phosphate [extracellular]
- ModelSEED rxn08880 (Mannose 6-phosphate transport via diffusion (extracellular to periplasm); MAN6Ptex; Mannose 6-phosphate transport via diffusion; Mannose-6-phosphate transport via phosphate antiport): D-mannose-6-phosphate [inside] = D-mannose-6-phosphate [outside]
- ModelSEED rxn13644 (Mannose-6-phosphate transport via phosphate antiport (periplasm); MAN6Pt6_2pp; Mannose 6-phosphate transport via diffusion; Mannose-6-phosphate transport via phosphate antiport): D-mannose-6-phosphate [outside] = D-mannose-6-phosphate [inside]
